2-halobenzoate 1,2-dioxygenase
Rhea reaction RHEA:53736

Enzyme classification: EC 1.14.12.13, 2-halobenzoate 1,2-dioxygenase
Equation: a 2-halobenzoate + NADH + O2 + H(+) = a halide anion + catechol + CO2 + NAD(+)
Left side:
- a 2-halobenzoate [2-halobenzoate]: CHEBI:70856; formula C7H4O2X, charge -1; SMILES *c1ccccc1C(=O)[O-]
- NADH [NADH(2−)]: CHEBI:57945; formula C21H27N7O14P2, charge -2; SMILES NC(=O)C1=CN([C@@H]2O[C@H](COP(=O)([O-])OP(=O)([O-])OC[C@H]3O[C@@H](n4cnc5c(N)ncnc54)[C@H](O)[C@@H]3O)[C@@H](O)[C@H]2O)C=CC1
- O2 [dioxygen]: CHEBI:15379; formula O2, charge 0; SMILES O=O
- H(+) [hydron]: CHEBI:15378; formula H, charge 1; SMILES [H+]
Right side:
- a halide anion [halide anion]: CHEBI:16042; formula X, charge -1; SMILES [*-]
- catechol: CHEBI:18135; formula C6H6O2, charge 0; SMILES Oc1ccccc1O
- CO2 [carbon dioxide]: CHEBI:16526; formula CO2, charge 0; SMILES O=C=O
- NAD(+) [NAD(1−)]: CHEBI:57540; formula C21H26N7O14P2, charge -1; SMILES NC(=O)c1ccc[n+]([C@@H]2O[C@H](COP(=O)([O-])OP(=O)([O-])OC[C@H]3O[C@@H](n4cnc5c(N)ncnc54)[C@H](O)[C@@H]3O)[C@@H](O)[C@H]2O)c1
Reaction SMILES (left to right): *C1=C(C(=O)[O-])C=CC=C1.NC(=O)C1=CN([C@@H]2O[C@H](COP(=O)([O-])OP(=O)([O-])OC[C@H]3O[C@@H](N4C=NC5=C4N=CN=C5N)[C@H](O)[C@@H]3O)[C@@H](O)[C@H]2O)C=CC1.O=O.[H+]>>[*-].OC1=C(O)C=CC=C1.O=C=O.NC(=O)C1=CC=C[N+]([C@@H]2O[C@H](COP(=O)([O-])OP(=O)([O-])OC[C@H]3O[C@@H](N4C=NC5=C4N=CN=C5N)[C@H](O)[C@@H]3O)[C@@H](O)[C@H]2O)=C1
Status: approved, chemically balanced.
Gene Ontology function: GO:0018626 2-halobenzoate 1,2-dioxygenase activity
Cross-references: MetaCyc RXN-13706
General form of 1 reaction(s):
- 2-chlorobenzoate + NADH + O2 + H(+) = catechol + chloride + CO2 + NAD(+) (RHEA:21652)

Enzymes curated in Swiss-Prot (2 proteins, 1 organisms):
- Burkholderia cepacia (Pseudomonas cepacia): cbdA, 2-halobenzoate 1,2-dioxygenase large subunit (Q51601); cbdB, 2-halobenzoate 1,2-dioxygenase small subunit (Q51602)

Literature: PMID:1370284, PMID:7530709
